Reaction: UDP-N-acetylmuramoyl-L-alanyl-D-isoglutamyl-L-lysyl-D-alanyl-D-alanine + H2O <-> D-Alanine + UDP-N-acetylmuramoyl-L-alanyl-D-isoglutamyl-L-lysyl-D-alanine (SABIO-RK)

Enterococcus faecalis: muramoylpentapeptide carboxypeptidase (EC 3.4.17.8). Source: D-alanine carboxypeptidase from Streptococcus faecalis (PMID 4208060).
  - UDP-N-acetylmuramoyl-L-alanyl-D-isoglutamyl-L-lysyl-D-alanyl-D-alanine + H2O => D-Alanine + UDP-N-acetylmuramoyl-L-alanyl-D-isoglutamyl-L-lysyl-D-alanine; pH 7.6, 37 °C; concentration(UDP-N-acetylmuramoyl-L-alanyl-D-isoglutamyl-L-lysyl-D-alanyl-D-alanine) 1e-05 to 0.00166 M, Km(UDP-N-acetylmuramoyl-L-alanyl-D-isoglutamyl-L-lysyl-D-alanyl-D-alanine) 0.002 M
  - UDP-N-acetylmuramoyl-L-alanyl-D-isoglutamyl-L-lysyl-D-alanyl-D-alanine + H2O => D-Alanine + UDP-N-acetylmuramoyl-L-alanyl-D-isoglutamyl-L-lysyl-D-alanine; inhibited by Penicillin G; rate law Noncompetitive inhibition; pH 7.6, 37 °C; concentration(UDP-N-acetylmuramoyl-L-alanyl-D-isoglutamyl-L-lysyl-D-alanyl-D-alanine) 0.00022 to 0.00053 M, Ki(Penicillin G) 8e-07 M, concentration(Penicillin G) 0 to 8e-06 M